7-hydroxyquinolin-2(1H)-one (cpd32290) in ModelSEED biochemistry

formula C9H7NO2, charge 0, mass 161.16; SMILES O=c1ccc2ccc(O)cc2[nH]1; InChIKey DBSPUDKBNOZFMX-UHFFFAOYSA-N

Synonyms: 7-hydroxy-2-quinolone

MetaCyc CPD-15132; ChEBI 48987

Formed in:
- H2O + Acceptor + quinolin-7-ol <=> Donor-H2 + 7-hydroxyquinolin-2(1H)-one (rxn43632)
- H2O + Sulfur-Acceptors + quinolin-7-ol <=> 2 H+ + Donor-H2 + 7-hydroxyquinolin-2(1H)-one (rxn49719)